RHEA:39899: 7-deoxyloganetin glucosyltransferase

Enzyme classification: EC 2.4.1.324, 7-deoxyloganetin glucosyltransferase
Equation: 7-deoxyloganetin + UDP-alpha-D-glucose = 7-deoxyloganin + UDP + H(+)
Participants:
- 7-deoxyloganetin: CHEBI:76849; formula C11H16O4, charge 0; SMILES COC(=O)C1=CO[C@@H](O)[C@H]2[C@@H]1CC[C@@H]2C
- UDP-alpha-D-glucose [UDP-α-D-glucose(2−)]: CHEBI:58885; formula C15H22N2O17P2, charge -2; SMILES O=c1ccn([C@@H]2O[C@H](COP(=O)([O-])OP(=O)([O-])O[C@H]3O[C@H](CO)[C@@H](O)[C@H](O)[C@H]3O)[C@@H](O)[C@H]2O)c(=O)[nH]1
- 7-deoxyloganin: CHEBI:18370; formula C17H26O9, charge 0; SMILES COC(=O)C1=CO[C@@H](O[C@@H]2O[C@H](CO)[C@@H](O)[C@H](O)[C@H]2O)[C@H]2[C@@H]1CC[C@@H]2C
- UDP [UDP(3−)]: CHEBI:58223; formula C9H11N2O12P2, charge -3; SMILES O=c1ccn([C@@H]2O[C@H](COP(=O)([O-])OP(=O)([O-])[O-])[C@@H](O)[C@H]2O)c(=O)[nH]1
- H(+) [hydron]: CHEBI:15378; formula H, charge 1; SMILES [H+]
Reaction SMILES (left to right): [H][C@]12[C@H](O)OC=C(C(=O)OC)[C@@]1([H])CC[C@@H]2C.O=C1C=CN([C@@H]2O[C@H](COP(=O)([O-])OP(=O)([O-])O[C@H]3O[C@H](CO)[C@@H](O)[C@H](O)[C@H]3O)[C@@H](O)[C@H]2O)C(=O)N1>>[H][C@]12[C@H](O[C@@H]3O[C@H](CO)[C@@H](O)[C@H](O)[C@H]3O)OC=C(C(=O)OC)[C@@]1([H])CC[C@@H]2C.O=C1C=CN([C@@H]2O[C@H](COP(=O)([O-])OP(=O)([O-])[O-])[C@@H](O)[C@H]2O)C(=O)N1.[H+]
Status: approved, chemically balanced.
Cross-references: KEGG R10835; MetaCyc RXN-15236

Enzymes curated in Swiss-Prot (2 proteins, 2 organisms):
- Catharanthus roseus (Madagascar periwinkle) (Vinca rosea): UGT85A23, 7-deoxyloganetin glucosyltransferase (F8WLS6; experimental; PMID:24104568)
- Gardenia jasminoides (Cape jasmine) (Gardenia augusta): UGT85A24, 7-deoxyloganetin glucosyltransferase (F8WKW1; experimental; PMID:21799001)

Literature: PMID:21799001, PMID:24104568
